Organism: Arabidopsis thaliana

Ligands in cell-cell communication lists:
1. AT3G45940: listed by PlantPhoneDB; from STRING
2. BG5 (Probable glucan endo-1,3-beta-glucosidase BG5): listed by PlantPhoneDB; from interactome2.0
3. SERPIN1: listed by PlantPhoneDB; from STRING
4. XYL1 (Alpha-xylosidase 1): listed by PlantPhoneDB; from STRING

Receptor: AT4G04340